Curated chemical-gene interactions, Comparative Toxicogenomics Database (part 87 of 110)
Organism: Homo sapiens

- [NOG protein co-treated with Phenylmercuric Acetate co-treated with the compound co-treated with 4-(5-benzo(1,3)dioxol-5-yl-4-pyridin-2-yl-1H-imidazol-2-yl)benzamide] results in increased expression of SESN2 mRNA (PMID 27188386)
- [NOG protein co-treated with Phenylmercuric Acetate co-treated with the compound co-treated with 4-(5-benzo(1,3)dioxol-5-yl-4-pyridin-2-yl-1H-imidazol-2-yl)benzamide] results in increased expression of SETD7 mRNA (PMID 27188386)
- [NOG protein co-treated with Phenylmercuric Acetate co-treated with the compound co-treated with 4-(5-benzo(1,3)dioxol-5-yl-4-pyridin-2-yl-1H-imidazol-2-yl)benzamide] results in increased expression of SFMBT2 mRNA (PMID 27188386)
- [NOG protein co-treated with Phenylmercuric Acetate co-treated with the compound co-treated with 4-(5-benzo(1,3)dioxol-5-yl-4-pyridin-2-yl-1H-imidazol-2-yl)benzamide] results in increased expression of SFN mRNA (PMID 27188386)
- [NOG protein co-treated with Phenylmercuric Acetate co-treated with the compound co-treated with 4-(5-benzo(1,3)dioxol-5-yl-4-pyridin-2-yl-1H-imidazol-2-yl)benzamide] results in increased expression of SFRP4 mRNA (PMID 27188386)
- [NOG protein co-treated with Phenylmercuric Acetate co-treated with the compound co-treated with 4-(5-benzo(1,3)dioxol-5-yl-4-pyridin-2-yl-1H-imidazol-2-yl)benzamide] results in increased expression of SFXN3 mRNA (PMID 27188386)
- [NOG protein co-treated with Phenylmercuric Acetate co-treated with the compound co-treated with 4-(5-benzo(1,3)dioxol-5-yl-4-pyridin-2-yl-1H-imidazol-2-yl)benzamide] results in increased expression of SFXN5 mRNA (PMID 27188386)
- [NOG protein co-treated with Phenylmercuric Acetate co-treated with the compound co-treated with 4-(5-benzo(1,3)dioxol-5-yl-4-pyridin-2-yl-1H-imidazol-2-yl)benzamide] results in increased expression of SGK1 mRNA (PMID 27188386)
- [NOG protein co-treated with Phenylmercuric Acetate co-treated with the compound co-treated with 4-(5-benzo(1,3)dioxol-5-yl-4-pyridin-2-yl-1H-imidazol-2-yl)benzamide] results in increased expression of SGK3 mRNA (PMID 27188386)
- [NOG protein co-treated with Phenylmercuric Acetate co-treated with the compound co-treated with 4-(5-benzo(1,3)dioxol-5-yl-4-pyridin-2-yl-1H-imidazol-2-yl)benzamide] results in increased expression of SGMS1 mRNA (PMID 27188386)
- [NOG protein co-treated with Phenylmercuric Acetate co-treated with the compound co-treated with 4-(5-benzo(1,3)dioxol-5-yl-4-pyridin-2-yl-1H-imidazol-2-yl)benzamide] results in increased expression of SH2D4A mRNA (PMID 27188386)
- [NOG protein co-treated with Phenylmercuric Acetate co-treated with the compound co-treated with 4-(5-benzo(1,3)dioxol-5-yl-4-pyridin-2-yl-1H-imidazol-2-yl)benzamide] results in increased expression of SH3BP5 mRNA (PMID 27188386)
- [NOG protein co-treated with Phenylmercuric Acetate co-treated with the compound co-treated with 4-(5-benzo(1,3)dioxol-5-yl-4-pyridin-2-yl-1H-imidazol-2-yl)benzamide] results in increased expression of SH3YL1 mRNA (PMID 27188386)
- [NOG protein co-treated with Phenylmercuric Acetate co-treated with the compound co-treated with 4-(5-benzo(1,3)dioxol-5-yl-4-pyridin-2-yl-1H-imidazol-2-yl)benzamide] results in increased expression of SHB mRNA (PMID 27188386)
- [NOG protein co-treated with Phenylmercuric Acetate co-treated with the compound co-treated with 4-(5-benzo(1,3)dioxol-5-yl-4-pyridin-2-yl-1H-imidazol-2-yl)benzamide] results in increased expression of SHC1 mRNA (PMID 27188386)
- [NOG protein co-treated with Phenylmercuric Acetate co-treated with the compound co-treated with 4-(5-benzo(1,3)dioxol-5-yl-4-pyridin-2-yl-1H-imidazol-2-yl)benzamide] results in increased expression of SHISA9 mRNA (PMID 27188386)
- [NOG protein co-treated with Phenylmercuric Acetate co-treated with the compound co-treated with 4-(5-benzo(1,3)dioxol-5-yl-4-pyridin-2-yl-1H-imidazol-2-yl)benzamide] results in increased expression of SHTN1 mRNA (PMID 27188386)
- [NOG protein co-treated with Phenylmercuric Acetate co-treated with the compound co-treated with 4-(5-benzo(1,3)dioxol-5-yl-4-pyridin-2-yl-1H-imidazol-2-yl)benzamide] results in increased expression of SIK1 mRNA (PMID 27188386)
- [NOG protein co-treated with Phenylmercuric Acetate co-treated with the compound co-treated with 4-(5-benzo(1,3)dioxol-5-yl-4-pyridin-2-yl-1H-imidazol-2-yl)benzamide] results in increased expression of SIK2 mRNA (PMID 27188386)
- [NOG protein co-treated with Phenylmercuric Acetate co-treated with the compound co-treated with 4-(5-benzo(1,3)dioxol-5-yl-4-pyridin-2-yl-1H-imidazol-2-yl)benzamide] results in increased expression of SIPA1L2 mRNA (PMID 27188386)
- [NOG protein co-treated with Phenylmercuric Acetate co-treated with the compound co-treated with 4-(5-benzo(1,3)dioxol-5-yl-4-pyridin-2-yl-1H-imidazol-2-yl)benzamide] results in increased expression of SIX1 mRNA (PMID 27188386)
- [NOG protein co-treated with Phenylmercuric Acetate co-treated with the compound co-treated with 4-(5-benzo(1,3)dioxol-5-yl-4-pyridin-2-yl-1H-imidazol-2-yl)benzamide] results in increased expression of SKAP2 mRNA (PMID 27188386)
- [NOG protein co-treated with Phenylmercuric Acetate co-treated with the compound co-treated with 4-(5-benzo(1,3)dioxol-5-yl-4-pyridin-2-yl-1H-imidazol-2-yl)benzamide] results in increased expression of SLC13A4 mRNA (PMID 27188386)
- [NOG protein co-treated with Phenylmercuric Acetate co-treated with the compound co-treated with 4-(5-benzo(1,3)dioxol-5-yl-4-pyridin-2-yl-1H-imidazol-2-yl)benzamide] results in increased expression of SLC16A4 mRNA (PMID 27188386)
- [NOG protein co-treated with Phenylmercuric Acetate co-treated with the compound co-treated with 4-(5-benzo(1,3)dioxol-5-yl-4-pyridin-2-yl-1H-imidazol-2-yl)benzamide] results in increased expression of SLC16A7 mRNA (PMID 27188386)
- [NOG protein co-treated with Phenylmercuric Acetate co-treated with the compound co-treated with 4-(5-benzo(1,3)dioxol-5-yl-4-pyridin-2-yl-1H-imidazol-2-yl)benzamide] results in increased expression of SLC1A1 mRNA (PMID 27188386)
- [NOG protein co-treated with Phenylmercuric Acetate co-treated with the compound co-treated with 4-(5-benzo(1,3)dioxol-5-yl-4-pyridin-2-yl-1H-imidazol-2-yl)benzamide] results in increased expression of SLC1A4 mRNA (PMID 27188386)
- [NOG protein co-treated with Phenylmercuric Acetate co-treated with the compound co-treated with 4-(5-benzo(1,3)dioxol-5-yl-4-pyridin-2-yl-1H-imidazol-2-yl)benzamide] results in increased expression of SLC20A2 mRNA (PMID 27188386)
- [NOG protein co-treated with Phenylmercuric Acetate co-treated with the compound co-treated with 4-(5-benzo(1,3)dioxol-5-yl-4-pyridin-2-yl-1H-imidazol-2-yl)benzamide] results in increased expression of SLC22A15 mRNA (PMID 27188386)
- [NOG protein co-treated with Phenylmercuric Acetate co-treated with the compound co-treated with 4-(5-benzo(1,3)dioxol-5-yl-4-pyridin-2-yl-1H-imidazol-2-yl)benzamide] results in increased expression of SLC22A23 mRNA (PMID 27188386)
- [NOG protein co-treated with Phenylmercuric Acetate co-treated with the compound co-treated with 4-(5-benzo(1,3)dioxol-5-yl-4-pyridin-2-yl-1H-imidazol-2-yl)benzamide] results in increased expression of SLC25A12 mRNA (PMID 27188386)
- [NOG protein co-treated with Phenylmercuric Acetate co-treated with the compound co-treated with 4-(5-benzo(1,3)dioxol-5-yl-4-pyridin-2-yl-1H-imidazol-2-yl)benzamide] results in increased expression of SLC25A16 mRNA (PMID 27188386)
- [NOG protein co-treated with Phenylmercuric Acetate co-treated with the compound co-treated with 4-(5-benzo(1,3)dioxol-5-yl-4-pyridin-2-yl-1H-imidazol-2-yl)benzamide] results in increased expression of SLC25A20 mRNA (PMID 27188386)
- [NOG protein co-treated with Phenylmercuric Acetate co-treated with the compound co-treated with 4-(5-benzo(1,3)dioxol-5-yl-4-pyridin-2-yl-1H-imidazol-2-yl)benzamide] results in increased expression of SLC2A12 mRNA (PMID 27188386)
- [NOG protein co-treated with Phenylmercuric Acetate co-treated with the compound co-treated with 4-(5-benzo(1,3)dioxol-5-yl-4-pyridin-2-yl-1H-imidazol-2-yl)benzamide] results in increased expression of SLC2A13 mRNA (PMID 27188386)
- [NOG protein co-treated with Phenylmercuric Acetate co-treated with the compound co-treated with 4-(5-benzo(1,3)dioxol-5-yl-4-pyridin-2-yl-1H-imidazol-2-yl)benzamide] results in increased expression of SLC2A1 mRNA (PMID 27188386)
- [NOG protein co-treated with Phenylmercuric Acetate co-treated with the compound co-treated with 4-(5-benzo(1,3)dioxol-5-yl-4-pyridin-2-yl-1H-imidazol-2-yl)benzamide] results in increased expression of SLC2A3 mRNA (PMID 27188386)
- [NOG protein co-treated with Phenylmercuric Acetate co-treated with the compound co-treated with 4-(5-benzo(1,3)dioxol-5-yl-4-pyridin-2-yl-1H-imidazol-2-yl)benzamide] results in increased expression of SLC30A10 mRNA (PMID 27188386)
- [NOG protein co-treated with Phenylmercuric Acetate co-treated with the compound co-treated with 4-(5-benzo(1,3)dioxol-5-yl-4-pyridin-2-yl-1H-imidazol-2-yl)benzamide] results in increased expression of SLC30A1 mRNA (PMID 27188386)
- [NOG protein co-treated with Phenylmercuric Acetate co-treated with the compound co-treated with 4-(5-benzo(1,3)dioxol-5-yl-4-pyridin-2-yl-1H-imidazol-2-yl)benzamide] results in increased expression of SLC30A4 mRNA (PMID 27188386)
- [NOG protein co-treated with Phenylmercuric Acetate co-treated with the compound co-treated with 4-(5-benzo(1,3)dioxol-5-yl-4-pyridin-2-yl-1H-imidazol-2-yl)benzamide] results in increased expression of SLC31A1 mRNA (PMID 27188386)
- [NOG protein co-treated with Phenylmercuric Acetate co-treated with the compound co-treated with 4-(5-benzo(1,3)dioxol-5-yl-4-pyridin-2-yl-1H-imidazol-2-yl)benzamide] results in increased expression of SLC35B3 mRNA (PMID 27188386)
- [NOG protein co-treated with Phenylmercuric Acetate co-treated with the compound co-treated with 4-(5-benzo(1,3)dioxol-5-yl-4-pyridin-2-yl-1H-imidazol-2-yl)benzamide] results in increased expression of SLC35D1 mRNA (PMID 27188386)
- [NOG protein co-treated with Phenylmercuric Acetate co-treated with the compound co-treated with 4-(5-benzo(1,3)dioxol-5-yl-4-pyridin-2-yl-1H-imidazol-2-yl)benzamide] results in increased expression of SLC35F2 mRNA (PMID 27188386)
- [NOG protein co-treated with Phenylmercuric Acetate co-treated with the compound co-treated with 4-(5-benzo(1,3)dioxol-5-yl-4-pyridin-2-yl-1H-imidazol-2-yl)benzamide] results in increased expression of SLC35F6 mRNA (PMID 27188386)
- [NOG protein co-treated with Phenylmercuric Acetate co-treated with the compound co-treated with 4-(5-benzo(1,3)dioxol-5-yl-4-pyridin-2-yl-1H-imidazol-2-yl)benzamide] results in increased expression of SLC35G2 mRNA (PMID 27188386)
- [NOG protein co-treated with Phenylmercuric Acetate co-treated with the compound co-treated with 4-(5-benzo(1,3)dioxol-5-yl-4-pyridin-2-yl-1H-imidazol-2-yl)benzamide] results in increased expression of SLC38A10 mRNA (PMID 27188386)
- [NOG protein co-treated with Phenylmercuric Acetate co-treated with the compound co-treated with 4-(5-benzo(1,3)dioxol-5-yl-4-pyridin-2-yl-1H-imidazol-2-yl)benzamide] results in increased expression of SLC38A6 mRNA (PMID 27188386)
- [NOG protein co-treated with Phenylmercuric Acetate co-treated with the compound co-treated with 4-(5-benzo(1,3)dioxol-5-yl-4-pyridin-2-yl-1H-imidazol-2-yl)benzamide] results in increased expression of SLC39A8 mRNA (PMID 27188386)
- [NOG protein co-treated with Phenylmercuric Acetate co-treated with the compound co-treated with 4-(5-benzo(1,3)dioxol-5-yl-4-pyridin-2-yl-1H-imidazol-2-yl)benzamide] results in increased expression of SLC3A2 mRNA (PMID 27188386)
- [NOG protein co-treated with Phenylmercuric Acetate co-treated with the compound co-treated with 4-(5-benzo(1,3)dioxol-5-yl-4-pyridin-2-yl-1H-imidazol-2-yl)benzamide] results in increased expression of SLC40A1 mRNA (PMID 27188386)
- [NOG protein co-treated with Phenylmercuric Acetate co-treated with the compound co-treated with 4-(5-benzo(1,3)dioxol-5-yl-4-pyridin-2-yl-1H-imidazol-2-yl)benzamide] results in increased expression of SLC44A3 mRNA (PMID 27188386)
- [NOG protein co-treated with Phenylmercuric Acetate co-treated with the compound co-treated with 4-(5-benzo(1,3)dioxol-5-yl-4-pyridin-2-yl-1H-imidazol-2-yl)benzamide] results in increased expression of SLC46A1 mRNA (PMID 27188386)
- [NOG protein co-treated with Phenylmercuric Acetate co-treated with the compound co-treated with 4-(5-benzo(1,3)dioxol-5-yl-4-pyridin-2-yl-1H-imidazol-2-yl)benzamide] results in increased expression of SLC46A3 mRNA (PMID 27188386)
- [NOG protein co-treated with Phenylmercuric Acetate co-treated with the compound co-treated with 4-(5-benzo(1,3)dioxol-5-yl-4-pyridin-2-yl-1H-imidazol-2-yl)benzamide] results in increased expression of SLC5A3 mRNA (PMID 27188386)
- [NOG protein co-treated with Phenylmercuric Acetate co-treated with the compound co-treated with 4-(5-benzo(1,3)dioxol-5-yl-4-pyridin-2-yl-1H-imidazol-2-yl)benzamide] results in increased expression of SLC7A11 mRNA (PMID 27188386)
- [NOG protein co-treated with Phenylmercuric Acetate co-treated with the compound co-treated with 4-(5-benzo(1,3)dioxol-5-yl-4-pyridin-2-yl-1H-imidazol-2-yl)benzamide] results in increased expression of SLC7A2 mRNA (PMID 27188386)
- [NOG protein co-treated with Phenylmercuric Acetate co-treated with the compound co-treated with 4-(5-benzo(1,3)dioxol-5-yl-4-pyridin-2-yl-1H-imidazol-2-yl)benzamide] results in increased expression of SLC7A5 mRNA (PMID 27188386)
- [NOG protein co-treated with Phenylmercuric Acetate co-treated with the compound co-treated with 4-(5-benzo(1,3)dioxol-5-yl-4-pyridin-2-yl-1H-imidazol-2-yl)benzamide] results in increased expression of SLC7A6 mRNA (PMID 27188386)
- [NOG protein co-treated with Phenylmercuric Acetate co-treated with the compound co-treated with 4-(5-benzo(1,3)dioxol-5-yl-4-pyridin-2-yl-1H-imidazol-2-yl)benzamide] results in increased expression of SLC7A7 mRNA (PMID 27188386)
- [NOG protein co-treated with Phenylmercuric Acetate co-treated with the compound co-treated with 4-(5-benzo(1,3)dioxol-5-yl-4-pyridin-2-yl-1H-imidazol-2-yl)benzamide] results in increased expression of SLC9D1 mRNA (PMID 27188386)
- [NOG protein co-treated with Phenylmercuric Acetate co-treated with the compound co-treated with 4-(5-benzo(1,3)dioxol-5-yl-4-pyridin-2-yl-1H-imidazol-2-yl)benzamide] results in increased expression of SLCO4C1 mRNA (PMID 27188386)
- [NOG protein co-treated with Phenylmercuric Acetate co-treated with the compound co-treated with 4-(5-benzo(1,3)dioxol-5-yl-4-pyridin-2-yl-1H-imidazol-2-yl)benzamide] results in increased expression of SLFN12 mRNA (PMID 27188386)
- [NOG protein co-treated with Phenylmercuric Acetate co-treated with the compound co-treated with 4-(5-benzo(1,3)dioxol-5-yl-4-pyridin-2-yl-1H-imidazol-2-yl)benzamide] results in increased expression of SLFN5 mRNA (PMID 27188386)
- [NOG protein co-treated with Phenylmercuric Acetate co-treated with the compound co-treated with 4-(5-benzo(1,3)dioxol-5-yl-4-pyridin-2-yl-1H-imidazol-2-yl)benzamide] results in increased expression of SLIT2 mRNA (PMID 27188386)
- [NOG protein co-treated with Phenylmercuric Acetate co-treated with the compound co-treated with 4-(5-benzo(1,3)dioxol-5-yl-4-pyridin-2-yl-1H-imidazol-2-yl)benzamide] results in increased expression of SLIT3 mRNA (PMID 27188386)
- [NOG protein co-treated with Phenylmercuric Acetate co-treated with the compound co-treated with 4-(5-benzo(1,3)dioxol-5-yl-4-pyridin-2-yl-1H-imidazol-2-yl)benzamide] results in increased expression of SLITRK3 mRNA (PMID 27188386)
- [NOG protein co-treated with Phenylmercuric Acetate co-treated with the compound co-treated with 4-(5-benzo(1,3)dioxol-5-yl-4-pyridin-2-yl-1H-imidazol-2-yl)benzamide] results in increased expression of SMAD9 mRNA (PMID 27188386)
- [NOG protein co-treated with Phenylmercuric Acetate co-treated with the compound co-treated with 4-(5-benzo(1,3)dioxol-5-yl-4-pyridin-2-yl-1H-imidazol-2-yl)benzamide] results in increased expression of SMAGP mRNA (PMID 27188386)
- [NOG protein co-treated with Phenylmercuric Acetate co-treated with the compound co-treated with 4-(5-benzo(1,3)dioxol-5-yl-4-pyridin-2-yl-1H-imidazol-2-yl)benzamide] results in increased expression of SMARCA2 mRNA (PMID 27188386)
- [NOG protein co-treated with Phenylmercuric Acetate co-treated with the compound co-treated with 4-(5-benzo(1,3)dioxol-5-yl-4-pyridin-2-yl-1H-imidazol-2-yl)benzamide] results in increased expression of SMOC2 mRNA (PMID 27188386)
- [NOG protein co-treated with Phenylmercuric Acetate co-treated with the compound co-treated with 4-(5-benzo(1,3)dioxol-5-yl-4-pyridin-2-yl-1H-imidazol-2-yl)benzamide] results in increased expression of SMPDL3A mRNA (PMID 27188386)
- [NOG protein co-treated with Phenylmercuric Acetate co-treated with the compound co-treated with 4-(5-benzo(1,3)dioxol-5-yl-4-pyridin-2-yl-1H-imidazol-2-yl)benzamide] results in increased expression of SMYD2 mRNA (PMID 27188386)
- [NOG protein co-treated with Phenylmercuric Acetate co-treated with the compound co-treated with 4-(5-benzo(1,3)dioxol-5-yl-4-pyridin-2-yl-1H-imidazol-2-yl)benzamide] results in increased expression of SNAI2 mRNA (PMID 27188386)
- [NOG protein co-treated with Phenylmercuric Acetate co-treated with the compound co-treated with 4-(5-benzo(1,3)dioxol-5-yl-4-pyridin-2-yl-1H-imidazol-2-yl)benzamide] results in increased expression of SNAP23 mRNA (PMID 27188386)
- [NOG protein co-treated with Phenylmercuric Acetate co-treated with the compound co-treated with 4-(5-benzo(1,3)dioxol-5-yl-4-pyridin-2-yl-1H-imidazol-2-yl)benzamide] results in increased expression of SNAP25 mRNA (PMID 27188386)
- [NOG protein co-treated with Phenylmercuric Acetate co-treated with the compound co-treated with 4-(5-benzo(1,3)dioxol-5-yl-4-pyridin-2-yl-1H-imidazol-2-yl)benzamide] results in increased expression of SNHG12 mRNA (PMID 27188386)
- [NOG protein co-treated with Phenylmercuric Acetate co-treated with the compound co-treated with 4-(5-benzo(1,3)dioxol-5-yl-4-pyridin-2-yl-1H-imidazol-2-yl)benzamide] results in increased expression of SNX18 mRNA (PMID 27188386)
- [NOG protein co-treated with Phenylmercuric Acetate co-treated with the compound co-treated with 4-(5-benzo(1,3)dioxol-5-yl-4-pyridin-2-yl-1H-imidazol-2-yl)benzamide] results in increased expression of SOCS2 mRNA (PMID 27188386)
- [NOG protein co-treated with Phenylmercuric Acetate co-treated with the compound co-treated with 4-(5-benzo(1,3)dioxol-5-yl-4-pyridin-2-yl-1H-imidazol-2-yl)benzamide] results in increased expression of SOCS3 mRNA (PMID 27188386)
- [NOG protein co-treated with Phenylmercuric Acetate co-treated with the compound co-treated with 4-(5-benzo(1,3)dioxol-5-yl-4-pyridin-2-yl-1H-imidazol-2-yl)benzamide] results in increased expression of SORBS2 mRNA (PMID 27188386)
- [NOG protein co-treated with Phenylmercuric Acetate co-treated with the compound co-treated with 4-(5-benzo(1,3)dioxol-5-yl-4-pyridin-2-yl-1H-imidazol-2-yl)benzamide] results in increased expression of SOST mRNA (PMID 27188386)
- [NOG protein co-treated with Phenylmercuric Acetate co-treated with the compound co-treated with 4-(5-benzo(1,3)dioxol-5-yl-4-pyridin-2-yl-1H-imidazol-2-yl)benzamide] results in increased expression of SOX17 mRNA (PMID 27188386)
- [NOG protein co-treated with Phenylmercuric Acetate co-treated with the compound co-treated with 4-(5-benzo(1,3)dioxol-5-yl-4-pyridin-2-yl-1H-imidazol-2-yl)benzamide] results in increased expression of SP6 mRNA (PMID 27188386)
- [NOG protein co-treated with Phenylmercuric Acetate co-treated with the compound co-treated with 4-(5-benzo(1,3)dioxol-5-yl-4-pyridin-2-yl-1H-imidazol-2-yl)benzamide] results in increased expression of SPAG1 mRNA (PMID 27188386)
- [NOG protein co-treated with Phenylmercuric Acetate co-treated with the compound co-treated with 4-(5-benzo(1,3)dioxol-5-yl-4-pyridin-2-yl-1H-imidazol-2-yl)benzamide] results in increased expression of SPANXC mRNA (PMID 27188386)
- [NOG protein co-treated with Phenylmercuric Acetate co-treated with the compound co-treated with 4-(5-benzo(1,3)dioxol-5-yl-4-pyridin-2-yl-1H-imidazol-2-yl)benzamide] results in increased expression of SPARC mRNA (PMID 27188386)
- [NOG protein co-treated with Phenylmercuric Acetate co-treated with the compound co-treated with 4-(5-benzo(1,3)dioxol-5-yl-4-pyridin-2-yl-1H-imidazol-2-yl)benzamide] results in increased expression of SPATA18 mRNA (PMID 27188386)
- [NOG protein co-treated with Phenylmercuric Acetate co-treated with the compound co-treated with 4-(5-benzo(1,3)dioxol-5-yl-4-pyridin-2-yl-1H-imidazol-2-yl)benzamide] results in increased expression of SPATS2L mRNA (PMID 27188386)
- [NOG protein co-treated with Phenylmercuric Acetate co-treated with the compound co-treated with 4-(5-benzo(1,3)dioxol-5-yl-4-pyridin-2-yl-1H-imidazol-2-yl)benzamide] results in increased expression of SPCS3 mRNA (PMID 27188386)
- [NOG protein co-treated with Phenylmercuric Acetate co-treated with the compound co-treated with 4-(5-benzo(1,3)dioxol-5-yl-4-pyridin-2-yl-1H-imidazol-2-yl)benzamide] results in increased expression of SPHK1 mRNA (PMID 27188386)
- [NOG protein co-treated with Phenylmercuric Acetate co-treated with the compound co-treated with 4-(5-benzo(1,3)dioxol-5-yl-4-pyridin-2-yl-1H-imidazol-2-yl)benzamide] results in increased expression of SPINK1 mRNA (PMID 27188386)
- [NOG protein co-treated with Phenylmercuric Acetate co-treated with the compound co-treated with 4-(5-benzo(1,3)dioxol-5-yl-4-pyridin-2-yl-1H-imidazol-2-yl)benzamide] results in increased expression of SPOCK3 mRNA (PMID 27188386)
- [NOG protein co-treated with Phenylmercuric Acetate co-treated with the compound co-treated with 4-(5-benzo(1,3)dioxol-5-yl-4-pyridin-2-yl-1H-imidazol-2-yl)benzamide] results in increased expression of SPP1 mRNA (PMID 27188386)
- [NOG protein co-treated with Phenylmercuric Acetate co-treated with the compound co-treated with 4-(5-benzo(1,3)dioxol-5-yl-4-pyridin-2-yl-1H-imidazol-2-yl)benzamide] results in increased expression of SPPL2A mRNA (PMID 27188386)
- [NOG protein co-treated with Phenylmercuric Acetate co-treated with the compound co-treated with 4-(5-benzo(1,3)dioxol-5-yl-4-pyridin-2-yl-1H-imidazol-2-yl)benzamide] results in increased expression of SPRY4 mRNA (PMID 27188386)
- [NOG protein co-treated with Phenylmercuric Acetate co-treated with the compound co-treated with 4-(5-benzo(1,3)dioxol-5-yl-4-pyridin-2-yl-1H-imidazol-2-yl)benzamide] results in increased expression of SPSB4 mRNA (PMID 27188386)
- [NOG protein co-treated with Phenylmercuric Acetate co-treated with the compound co-treated with 4-(5-benzo(1,3)dioxol-5-yl-4-pyridin-2-yl-1H-imidazol-2-yl)benzamide] results in increased expression of SPTLC3 mRNA (PMID 27188386)
- [NOG protein co-treated with Phenylmercuric Acetate co-treated with the compound co-treated with 4-(5-benzo(1,3)dioxol-5-yl-4-pyridin-2-yl-1H-imidazol-2-yl)benzamide] results in increased expression of SPX mRNA (PMID 27188386)
- [NOG protein co-treated with Phenylmercuric Acetate co-treated with the compound co-treated with 4-(5-benzo(1,3)dioxol-5-yl-4-pyridin-2-yl-1H-imidazol-2-yl)benzamide] results in increased expression of SQSTM1 mRNA (PMID 27188386)
- [NOG protein co-treated with Phenylmercuric Acetate co-treated with the compound co-treated with 4-(5-benzo(1,3)dioxol-5-yl-4-pyridin-2-yl-1H-imidazol-2-yl)benzamide] results in increased expression of SRPX2 mRNA (PMID 27188386)
- [NOG protein co-treated with Phenylmercuric Acetate co-treated with the compound co-treated with 4-(5-benzo(1,3)dioxol-5-yl-4-pyridin-2-yl-1H-imidazol-2-yl)benzamide] results in increased expression of SRSF4 mRNA (PMID 27188386)
- [NOG protein co-treated with Phenylmercuric Acetate co-treated with the compound co-treated with 4-(5-benzo(1,3)dioxol-5-yl-4-pyridin-2-yl-1H-imidazol-2-yl)benzamide] results in increased expression of SRXN1 mRNA (PMID 27188386)
- [NOG protein co-treated with Phenylmercuric Acetate co-treated with the compound co-treated with 4-(5-benzo(1,3)dioxol-5-yl-4-pyridin-2-yl-1H-imidazol-2-yl)benzamide] results in increased expression of SS18 mRNA (PMID 27188386)
- [NOG protein co-treated with Phenylmercuric Acetate co-treated with the compound co-treated with 4-(5-benzo(1,3)dioxol-5-yl-4-pyridin-2-yl-1H-imidazol-2-yl)benzamide] results in increased expression of SSPN mRNA (PMID 27188386)
- [NOG protein co-treated with Phenylmercuric Acetate co-treated with the compound co-treated with 4-(5-benzo(1,3)dioxol-5-yl-4-pyridin-2-yl-1H-imidazol-2-yl)benzamide] results in increased expression of SSR1 mRNA (PMID 27188386)
- [NOG protein co-treated with Phenylmercuric Acetate co-treated with the compound co-treated with 4-(5-benzo(1,3)dioxol-5-yl-4-pyridin-2-yl-1H-imidazol-2-yl)benzamide] results in increased expression of SST mRNA (PMID 27188386)
- [NOG protein co-treated with Phenylmercuric Acetate co-treated with the compound co-treated with 4-(5-benzo(1,3)dioxol-5-yl-4-pyridin-2-yl-1H-imidazol-2-yl)benzamide] results in increased expression of SSX1 mRNA (PMID 27188386)
- [NOG protein co-treated with Phenylmercuric Acetate co-treated with the compound co-treated with 4-(5-benzo(1,3)dioxol-5-yl-4-pyridin-2-yl-1H-imidazol-2-yl)benzamide] results in increased expression of ST14 mRNA (PMID 27188386)
- [NOG protein co-treated with Phenylmercuric Acetate co-treated with the compound co-treated with 4-(5-benzo(1,3)dioxol-5-yl-4-pyridin-2-yl-1H-imidazol-2-yl)benzamide] results in increased expression of ST20-AS1 mRNA (PMID 27188386)
- [NOG protein co-treated with Phenylmercuric Acetate co-treated with the compound co-treated with 4-(5-benzo(1,3)dioxol-5-yl-4-pyridin-2-yl-1H-imidazol-2-yl)benzamide] results in increased expression of ST3GAL1 mRNA (PMID 27188386)
- [NOG protein co-treated with Phenylmercuric Acetate co-treated with the compound co-treated with 4-(5-benzo(1,3)dioxol-5-yl-4-pyridin-2-yl-1H-imidazol-2-yl)benzamide] results in increased expression of ST6GALNAC1 mRNA (PMID 27188386)
- [NOG protein co-treated with Phenylmercuric Acetate co-treated with the compound co-treated with 4-(5-benzo(1,3)dioxol-5-yl-4-pyridin-2-yl-1H-imidazol-2-yl)benzamide] results in increased expression of ST6GALNAC2 mRNA (PMID 27188386)
- [NOG protein co-treated with Phenylmercuric Acetate co-treated with the compound co-treated with 4-(5-benzo(1,3)dioxol-5-yl-4-pyridin-2-yl-1H-imidazol-2-yl)benzamide] results in increased expression of ST7L mRNA (PMID 27188386)
- [NOG protein co-treated with Phenylmercuric Acetate co-treated with the compound co-treated with 4-(5-benzo(1,3)dioxol-5-yl-4-pyridin-2-yl-1H-imidazol-2-yl)benzamide] results in increased expression of ST7 mRNA (PMID 27188386)
- [NOG protein co-treated with Phenylmercuric Acetate co-treated with the compound co-treated with 4-(5-benzo(1,3)dioxol-5-yl-4-pyridin-2-yl-1H-imidazol-2-yl)benzamide] results in increased expression of ST8SIA4 mRNA (PMID 27188386)
- [NOG protein co-treated with Phenylmercuric Acetate co-treated with the compound co-treated with 4-(5-benzo(1,3)dioxol-5-yl-4-pyridin-2-yl-1H-imidazol-2-yl)benzamide] results in increased expression of STAM2 mRNA (PMID 27188386)
- [NOG protein co-treated with Phenylmercuric Acetate co-treated with the compound co-treated with 4-(5-benzo(1,3)dioxol-5-yl-4-pyridin-2-yl-1H-imidazol-2-yl)benzamide] results in increased expression of STAP2 mRNA (PMID 27188386)
- [NOG protein co-treated with Phenylmercuric Acetate co-treated with the compound co-treated with 4-(5-benzo(1,3)dioxol-5-yl-4-pyridin-2-yl-1H-imidazol-2-yl)benzamide] results in increased expression of STAT1 mRNA (PMID 27188386)
- [NOG protein co-treated with Phenylmercuric Acetate co-treated with the compound co-treated with 4-(5-benzo(1,3)dioxol-5-yl-4-pyridin-2-yl-1H-imidazol-2-yl)benzamide] results in increased expression of STC2 mRNA (PMID 27188386)
- [NOG protein co-treated with Phenylmercuric Acetate co-treated with the compound co-treated with 4-(5-benzo(1,3)dioxol-5-yl-4-pyridin-2-yl-1H-imidazol-2-yl)benzamide] results in increased expression of STEAP1B mRNA (PMID 27188386)
- [NOG protein co-treated with Phenylmercuric Acetate co-treated with the compound co-treated with 4-(5-benzo(1,3)dioxol-5-yl-4-pyridin-2-yl-1H-imidazol-2-yl)benzamide] results in increased expression of STEAP1 mRNA (PMID 27188386)
- [NOG protein co-treated with Phenylmercuric Acetate co-treated with the compound co-treated with 4-(5-benzo(1,3)dioxol-5-yl-4-pyridin-2-yl-1H-imidazol-2-yl)benzamide] results in increased expression of STEAP3 mRNA (PMID 27188386)
- [NOG protein co-treated with Phenylmercuric Acetate co-treated with the compound co-treated with 4-(5-benzo(1,3)dioxol-5-yl-4-pyridin-2-yl-1H-imidazol-2-yl)benzamide] results in increased expression of STK17A mRNA (PMID 27188386)
- [NOG protein co-treated with Phenylmercuric Acetate co-treated with the compound co-treated with 4-(5-benzo(1,3)dioxol-5-yl-4-pyridin-2-yl-1H-imidazol-2-yl)benzamide] results in increased expression of STOML3 mRNA (PMID 27188386)
- [NOG protein co-treated with Phenylmercuric Acetate co-treated with the compound co-treated with 4-(5-benzo(1,3)dioxol-5-yl-4-pyridin-2-yl-1H-imidazol-2-yl)benzamide] results in increased expression of STON2 mRNA (PMID 27188386)
- [NOG protein co-treated with Phenylmercuric Acetate co-treated with the compound co-treated with 4-(5-benzo(1,3)dioxol-5-yl-4-pyridin-2-yl-1H-imidazol-2-yl)benzamide] results in increased expression of STRN mRNA (PMID 27188386)
- [NOG protein co-treated with Phenylmercuric Acetate co-treated with the compound co-treated with 4-(5-benzo(1,3)dioxol-5-yl-4-pyridin-2-yl-1H-imidazol-2-yl)benzamide] results in increased expression of STS mRNA (PMID 27188386)
- [NOG protein co-treated with Phenylmercuric Acetate co-treated with the compound co-treated with 4-(5-benzo(1,3)dioxol-5-yl-4-pyridin-2-yl-1H-imidazol-2-yl)benzamide] results in increased expression of STX3 mRNA (PMID 27188386)

Compound: dorsomorphin (MeSH C516138)
